Organism: Escherichia coli (strain 55989 / EAEC)

Sub-pathway: 1,4-dihydroxy-2-naphthoate from chorismate
Step 2 of 7: 2-succinyl-5-enolpyruvyl-6-hydroxy-3-cyclohexene-1-carboxylate synthase, gene menD (EC55989_2512), UniProt B7LAT0, EC 2.2.1.9
  isochorismate + 2-oxoglutarate + H(+) = 5-enolpyruvoyl-6-hydroxy-2-succinyl-cyclohex-3-ene-1-carboxylate + CO2 [RHEA:25593]
  Cofactors: Mg(2+), Mn(2+), thiamine diphosphate
  Evidence for the pathway: by sequence model
Step 3 of 7: 2-succinyl-6-hydroxy-2,4-cyclohexadiene-1-carboxylate synthase, gene menH (EC55989_2511), UniProt B7LAS9, EC 4.2.99.20
  5-enolpyruvoyl-6-hydroxy-2-succinyl-cyclohex-3-ene-1-carboxylate = (1R,6R)-6-hydroxy-2-succinyl-cyclohexa-2,4-diene-1-carboxylate + pyruvate [RHEA:25597]
  Function: Catalyzes a proton abstraction reaction that results in 2,5-elimination of pyruvate from 2-succinyl-5-enolpyruvyl-6-hydroxy-3-cyclohexene-1-carboxylate (SEPHCHC) and the formation of 2-succinyl-6-hydroxy-2,4-cyclohexadiene-1-carboxylate (SHCHC).
  Evidence for the pathway: by sequence model
Step 4 of 7: o-succinylbenzoate synthase, gene menC (EC55989_2509), UniProt B7LAS7, EC 4.2.1.113
  (1R,6R)-6-hydroxy-2-succinyl-cyclohexa-2,4-diene-1-carboxylate = 2-succinylbenzoate + H2O [RHEA:10196]
  Cofactors: a divalent metal cation
  Function: Converts 2-succinyl-6-hydroxy-2,4-cyclohexadiene-1-carboxylate (SHCHC) to 2-succinylbenzoate (OSB).
  Evidence for the pathway: by sequence model

Pathway: 1,4-dihydroxy-2-naphthoate biosynthesis (quinol/quinone metabolism) in Escherichia coli (strain 55989 / EAEC).
